Bifunctional cystathionine gamma-lyase/cysteine synthase (DES1, UniProt F4K5T2)

Organism: Arabidopsis thaliana
EC: 2.5.1.47; 4.4.1.1

Reactions catalysed
L-Cysteine => Hydrogen sulfide + Hydrogen Ion + 2-aminoprop-2-enoate

Function
Involved in maintaining Cys homeostasis through the desulfuration of L-cysteine. Modulates the generation of the signaling molecule sulfide in plant cytosol. Probably unable to interact with SAT and to form the decameric Cys synthase complex (CSC) and is therefore not an enzymatically true OASTL protein